EC 5.3.1.6: ribose-5-phosphate isomerase (BRENDA) (part 4 of 4)
Reaction: D-ribose 5-phosphate = D-ribulose 5-phosphate

pH optimum:
- 6 (at 50°C); Pyrococcus horikoshii [Ishikawa 2002]
- 6.5-8; Thermotoga maritima [Sun 2012]
- 6.5-9; Thiobacillus thioparus, [Bacillus] caldolyticus [Middaugh 1976]
- 7-9; Bos taurus [Domagk 1984]
- 7.4 (assay at); Arabidopsis thaliana [Xiong 2009]
- 7.5; Cyberlindnera jadinii, Acetivibrio thermocellus, Streptococcus pneumoniae, Clostridioides difficile [Horitsu 1976, Yeom 2011, Park 2011, Yeom 2010a, Lee 2018]
- 7.5 (assay at); Acetivibrio thermocellus, Escherichia coli, Mycobacterium tuberculosis [Yoon 2009, Mariano 2009]
- 7.5 (optimum for synthesis of D-allose); Acetivibrio thermocellus [Park 2007]
- 7.5 (substrate: D-ribose); Clostridioides difficile [Yeom 2010b]
- 7.7-7.8 (D-ribulose 5-phosphate, D-ribose 5-phosphate); Pisum sativum [Skrukrud 1991b]
- 8; Pseudothermotoga lettingae [Feng 2013]
- 8 (substrate: L-talose); Thermotoga maritima [Yeom 2010b]
- 8-10 (broad); Trypanosoma cruzi [Stern 2007]
- 8.4; Cyberlindnera jadinii [Domagk 1973, Domagk 1975b]

pH range:
- 6-9; Acetivibrio thermocellus [Yeom 2011]
- 6-9 (more than 80% of its maximal activity is maintained at pH values from 6.0 to 9.0); Pseudothermotoga lettingae [Feng 2013]
- 6-9.9 (pH 6: about 40% of maximal activity, pH 9.9: about 65% of maximal activity); Cyberlindnera jadinii [Domagk 1973]
- 6.5-8.5; Streptococcus pneumoniae [Park 2011]

Temperature optimum:
- 35 °C; Streptococcus pneumoniae [Park 2011]
- 37 °C (assay at); Escherichia coli, Mycobacterium tuberculosis, Arabidopsis thaliana [Mariano 2009, Xiong 2009]
- 40 °C; Clostridioides difficile [Yeom 2010a]
- 40 °C (substrate: D-ribose); Clostridioides difficile [Yeom 2010b]
- 50 °C; Cyberlindnera jadinii [Domagk 1973, Horitsu 1976]
- 65 °C; Bos taurus [Domagk 1984]
- 65 °C (assay at); Acetivibrio thermocellus [Yoon 2009]
- 65 °C (optimum for synthesis of D-allose); Acetivibrio thermocellus [Park 2007]
- 70 °C; Thermotoga maritima [Sun 2012]
- 70 °C (substrate: L-talose); Thermotoga maritima [Yeom 2010b]
- 75 °C; Pseudothermotoga lettingae [Feng 2013]
- 80 °C; Acetivibrio thermocellus [Yeom 2011, Lee 2018]
- 85 °C; Sus scrofa [Horitsu 1988]
- 95 °C; Pyrococcus horikoshii [Ishikawa 2002]

Temperature range:
- 20-45 °C; Streptococcus pneumoniae [Park 2011]
- 30-80 °C (30°C: about 50% of maximal activity, 80°C: about 45% of maximal activity); Bos taurus [Domagk 1984]
- 40-99 °C (enzyme activity increases significantly when the temperature increases until 80°C. The optimum temperature is 80°C. The activity at 30°C is 25% of that at 80°C. The enzyme activity decreases after 80°C. It is still highly active when the temperature reaches 99°C, 90% activity of that of 80°C. This enzyme shows relatively high activity (above 50% of its maximum activity) over a large temperature range of 40-99°C); Thermotoga maritima [Sun 2012]
- 60-90 °C; Acetivibrio thermocellus [Yeom 2011]

pI:
- 4.77 (isoelectric focusing); Vibrio vulnificus [Kim 2009]
- 5.1 (isoelectric focusing); Spinacia oleracea [Jung 2000]
- 6.4; Clostridioides difficile [Yeom 2010b]
- 6.4 (calculated from sequence); Thermotoga maritima [Xu 2004]
- 6.4 (isoelectric focusing); Clostridioides difficile [Yeom 2010a]
- 7.2; Thermotoga maritima [Yeom 2010b]

pH stability:
- 5-10 (45°C, stable for at least 30 min); Thiobacillus thioparus [Middaugh 1976]
- 5-10 (65°C, stable for at least 30 min); [Bacillus] caldolyticus [Middaugh 1976]

Thermal stability:
- 100 °C (stability and integrity up to, needs at least 250 mM NaCl to maintain its hyperthermostability); Pyrococcus horikoshii [Ishikawa 2002]
- 35-50 °C (enzyme activity is stable for 48 h at 35°C, and shows half-lives of 15 h at 40°C, and 6 h at 50°C); Streptococcus pneumoniae [Park 2011]
- 45 °C (30 min, ribosephosphate isomerase A retains 90% of its activity, ribosephosphate isomerase B retains 60% of its activity); Escherichia coli [Essenberg 1975]
- 45 °C (pH 5-10, stable for at least 30 min); Thiobacillus thioparus [Middaugh 1976]
- 50 °C (half-life 96 h); Acetivibrio thermocellus [Park 2007]
- 55 °C (half-life 53 min); Clostridioides difficile [Yeom 2010a]
- 55 °C (half-life: 53 min); Clostridioides difficile [Yeom 2010b]
- 57 °C (1 h, 50% loss of activity); Thiobacillus thioparus [Middaugh 1976]
- 60 °C (half-life 13 h); Acetivibrio thermocellus [Lee 2018]
- 60 °C (ribosephosphate isomerase A: complex dependence on protein concentration, at 1.0 mg/ml protein and greater, all activity is lost. At 0.05-0.75 mg/ml protein, 20-30% of the original activity is left after 30 min); Escherichia coli [Essenberg 1975]
- 60 °C (ribosephosphate isomerase B: half-life 2.2 min, independent of enzyme and protein concentration); Escherichia coli [Essenberg 1975]
- 60-75 °C (the half-lives of the wild type enzyme at 60°C, 65°C, 70°C, 75°C, and 80°C are 11, 7.0, 4.2, 1.5, and 0.6 h, respectively); Acetivibrio thermocellus [Yeom 2011]
- 60-80 °C (the purified enzyme at 0.1 mg/ml is very stable at 60 and 70°C but is deactivated at 80°C. The enzyme shows half lifetimes of 70.8, 53.1, 6.4, and 1.2 h at 60, 70, 80, and 90°C, respectively); Thermotoga maritima [Sun 2012]
- 65 °C (half-life 4.7 h); Acetivibrio thermocellus [Park 2007]
- 65 °C (half-life 8.2 h); Acetivibrio thermocellus [Lee 2018]
- 65 °C (pH 5-10, stable for at least 30 min); [Bacillus] caldolyticus [Middaugh 1976]
- 75 °C (half-life: 191 min); Thermotoga maritima [Yeom 2010b]
- 75 °C (the half-life at 75°C is 3.3 h); Pseudothermotoga lettingae [Feng 2013]
- 91 °C (1 h, 50% loss of activity); [Bacillus] caldolyticus [Middaugh 1976]

Stability:
- (NH4)2SO4, NaCl, KCl and LiCl increase thermal stability. LiBr, CaCl2, methanol, ethanol, and 1-propanol decrease thermal stability. Alcohols decrease the stability in the following order: methanol, ethanol, propanol; Thiobacillus thioparus, [Bacillus] caldolyticus [Middaugh 1976]
- ethylene glycol has little effect on the mesophilic enzyme; Thiobacillus thioparus [Middaugh 1976]
- ethylene glycol increases stability; [Bacillus] caldolyticus [Middaugh 1976]
- freeze-labile; Thiobacillus thioparus [MacElroy 1982]
- freezing and thawing destroys activity; Cyberlindnera jadinii [Domagk 1973, Domagk 1975b]
- maximum activities in sodium dihydrogen phosphate-ciitric acid buffer at pH 6.5-8.0 and in 50 mM Tris-HCl buffer pH 7.0-9.0. This enzyme retains about 65% activity from pH 8.8-11.0 in glycine-NaOH buffer; Thermotoga maritima [Sun 2012]

Storage:
- -20°C, 2 months, stable; Pisum sativum [Skrukrud 1991b]
- -20°C, stable for several months; Bos taurus [Domagk 1984]
- -20°C, stable for several weeks; Bos taurus [Domagk 1975a]
- 2°C, stable for several months; Cyberlindnera jadinii [Domagk 1973]
- 4°C, stable for 2 weeks; [Bacillus] caldolyticus [MacElroy 1982]
- 4°C, stable for 6-8 weeks; Thiobacillus thioparus [MacElroy 1982]
- 4°C, stable for several months; Cyberlindnera jadinii [Domagk 1975b]

Crystal structure:
- 2.1 A resolution crystal structure. Crystals are cryo-protected by transfering through crystallization solution with progressively higher ethylene glycol concentration up to 30% v/v and then flash cooled in liquid nitrogen. The protein crystallizes in space group F432 with cell dimensions a = b = c = 209A, corresponding to one molecule per asymmetric unit and a solvent content of 47%; Saccharomyces cerevisiae [Graille 2005]
- co-crystallization in the presence of 20 mM ribose-5-phosphate or 20 mM ribose-5-phosphate with 12 mM MnCl2, sitting drop vapor diffusion method, using 0.1 M Na citrate pH 5.0, 20% (w/v) PEG 6000; Coccidioides immitis [Edwards 2011]
- comparison of structures and active sites of RpiB and RpiA from Homo sapiens (HsRpiA). Both enzymes form a homomultimer, which in the enzymes of type B is essential to form the active site. Distinct residue types participate in the catalytic reaction in the two enzymes. In LmRpiB, residues Y46,H11, H102 and H138 are part of the active site; Leishmania major [Capriles 2015]
- comparison of structures and active sites of RpiB from Leishmania major and RpiA and docking of substrate. Both enzymes form a homomultimer, which in the enzymes of type B is essential to form the active site. Distinct residue types participate in the catalytic reaction in the two enzymes; Homo sapiens [Capriles 2015]
- crystal structure of enzyme complexed with the open chain form of the ribose 5-phosphate and the open chain form of the C2 epimeric inhibitor arabinose 5-phosphate as well as the apo form at high resolution; Thermus thermophilus [Hamada 2003]
- hanging drop vapor diffusion method, crystal structure of the free enzyme and the complex with D-4-phosphoerythronic acid; Pyrococcus horikoshii [Ishikawa 2002]
- hanging drop vapor diffusion method, enzyme form RpiA; Escherichia coli [Rangarajan 2002]
- hanging drop vapor diffusion method, structure of a complex with arabinose 5-phosphate at 1.25 A resolution; Escherichia coli [Zhang 2003]
- hanging drop vapour diffusion method, X-ray structure of ribose-5-phosphate isomerase B in complex with the inhibitors 4-phosphono-D-erythronohydroxamate and 4-phospho-D-erythronate refined to resolutions of 2.1 and 2.2 A; Mycobacterium tuberculosis [Roos 2005]
- homology modeling of wild type and mutants; Leishmania donovani [Kaur 2016]
- in complex with 5-deoxy-5-phospho-D-ribonohydroxamate, hanging drop vapour diffusion method, with 15% PEG 8000, 0.1 M MES buffer, pH 6, 5% PEG 1000, and 0.2 M Li2SO4, or in complex with D-ribose 5-phosphate, sitting drop vapour diffusion method, with 20% PEG 3K, 0.1 M Tris, pH 7, and 0.2 M Ca acetate; Mycobacterium tuberculosis [Roos 2008]
- in complex with ribose 5-phosphate, ribose or allose, sitting drop vapor diffusion method, using 0.05 M Tris pH 7.0, 10% (w/v) PEG 8000, 0.15 M magnesium chloride, and 0.2 M potassium chloride; Acetivibrio thermocellus [Jung 2011]
- molecular dockng using L-xylose and D-ribose as the substrate. Residue M95 seems to be a determinant residue for the specificity on free sugars; Clostridioides difficile [Yeom 2010a]
- molecular replacement at 2.9 A resolution; Plasmodium falciparum [Holmes 2006]
- open form RpiA in complex with substrate ribose 5-phosphate, the closed form complexed with arabinose-5-phosphate, and the apo-RpiA, hanging drop vapor diffusion method, 0.002 ml of 30 mg/ml protein in 20 mM HEPES, pH 7.5, and 150 mM KCl are mixed with 0.002 ml of a reservoir solution containing 50 mM succinate, pH 4.1, 180 mM ammonium sulfate, and 8% PEG 4000, 3 days, 20°C, for complexed enzyme addition of 20 mM ligand, X-ray diffraction structure determination and analysis at 1.49-2.07 A resolution, molecular replacement; Vibrio vulnificus [Kim 2009]
- purified recombinant MJ1603, microbatch-under-oil method, 0.0005 ml of 8.1 mg/ml protein in 20 mM Tris-HCl buffer, pH 8.0, containing 200 mM NaCl are mixed with 0.0005 ml of crystallization reagent, consisting of 0.1 M acetate, pH 4.5 containing 40% v/v 1,2-propanediol and 0.05 M calcium acetate, 18°C. The mixture is covered with 0.015 ml silicone and paraffin oil, X-ray diffraction structure determination and analysis at 1.78 A resolution, molecular replacement and modeling; Methanocaldococcus jannaschii [Strange 2009]
- purified recombinant RpiB, sitting drop vapour diffusion method, 0.001 ml of 7 mg/ml protein in mM Tris-HCl buffer pH 7.5 is mixed with 0.001 ml of reservoir solution, containing 0.05 M Tris, pH 7.0, 10% PEG 8000, 0.15 M MgCl2 and 0.2 M KCl, and equilibrated against 1 ml of reservoir solution, 3 weeks, flash-cooling in liquid nitrogen with a cryoprotectant solution containing 65 mM Tris pH 7.0, 13% PEG 8000, 195 mM MgCl2, 260 mM KCl and 20% glycerol, X-ray diffraction structure determination and analysis at 1.9 A resolution, modeling; Acetivibrio thermocellus [Jung 2009]
- RpiB (wild type or C69A mutant enzyme), sitting drop vapor diffusion method, using 0.5% (v/v) Jeffamine ED-2001, 0.1 M HEPES, 1.1 M Na-malonate (pH 7.0) for the wild type enzyme in complex with phosphate, or 0.8 M Na?K phosphate (pH 8.2) for the mutant enzyme C69A in complex with phosphate, or 20% (w/v) poly(ethyleneglycol) 550 monomethyl ether, 0.1 M NaCl, 0.1 M bicine (pH 9.0) for the wild type enzyme in complex with D-ribose 5-phosphate, or 20% (w/v) poly(ethylene glycol) 6000, 0.2 M ammonium chloride, 0.1 M Tris-HCl (pH 8.0) for wild type enzyme in complex with 4-phospho-D-erythronohydroxamic acid, or 20% (w/v) poly(ethylene glycol) 3350, 0.2 M sodium acetate, 0.1 M bis-Tris propane (pH 8.5) for mutant enzyme C69A in complex with allose 6-phosphate; Trypanosoma cruzi [Stern 2011]
- sitting drop vapor diffusion method, using 20% (w/v) PEG 3350, 0.2 M ammonium acetate, 0.1 M HEPES pH 7.5, 0.1 M NaCl, 2.0 M ammonium sulfate; Streptococcus mutans [Wang 2012]
- sitting drop vapor diffusion method, using 20% (w/v) PEG 3350, 0.2 M ammonium acetate, 0.1 M Tris-HCl pH 8.5 and 25% (w/v) PEG 3350, 0.2 M MgCl2, 0.1 M Tris-HCl pH 8.5; Streptococcus mutans [Wang 2012]
- sitting drop vapour diffusion method; Mycobacterium tuberculosis [Roos 2004]
- the structure of the enzyme is determined to 1.90 A resolution by multiwavelength anomalous diffraction phasing from a SeMet labeled protein; Thermotoga maritima [Xu 2004]

Cloning:
- expressed in Escherichia coli BL21 (DE3) R3 Rosetta cells; Coccidioides immitis [Edwards 2011]
- expressed in Escherichia coli BL21(DE3) cells; Streptococcus mutans, Pseudothermotoga lettingae, Thermotoga maritima [Wang 2012, Feng 2013, Sun 2012]
- expressed in Escherichia coli ER2566 cells; Acetivibrio thermocellus, Trypanosoma cruzi, Streptococcus pneumoniae [Yoon 2009, Yeom 2011, Jung 2011, Stern 2011, Park 2011]
- expressed in Escherichia coli Top10 cells; Mycobacterium tuberculosis [Roos 2008]
- expression in Escherichia coli; Acetivibrio thermocellus, Clostridioides difficile [Park 2007, Yeom 2010a]
- expression of MJ1603 in Escherichia coli strain Rosetta (DE3); Methanocaldococcus jannaschii [Strange 2009]
- gene RPI2, phylogenetic analysis; Arabidopsis thaliana [Xiong 2009]
- gene rpiA, expression of the His-tagged enzyme in Escherichia coli strain BL21(DE3); Vibrio vulnificus [Kim 2009]
- gene rpiB, expression in Escherichia coli strain ER2566; Acetivibrio thermocellus [Yoon 2009, Jung 2009]
- overexpression as a His-tagged Se-Met-labeled protein; Escherichia coli [Zhang 2003]
- overexpression in Escherichia coli; Spinacia oleracea, Mycobacterium tuberculosis, Pyrococcus horikoshii [Jung 2000, Roos 2004, Ishikawa 2002]

Purification:
- 3 forms: I, I, III; Cyberlindnera jadinii [Horitsu 1978]
- affinity chromatographic method; Cyberlindnera jadinii [Horitsu 1979]
- gel filtration; Mycobacterium tuberculosis [Roos 2008]
- heat precipitation; Thermotoga maritima [Sun 2012]
- HisTrap HP column chromatography; Acetivibrio thermocellus [Yoon 2009, Yeom 2011, Jung 2011]
- HiTrap Q anion exchange column chromatography and Sephacryl S-300 gel filtration; Streptococcus pneumoniae [Park 2011]
- Ni-affinity column chromatography; Pseudothermotoga lettingae [Feng 2013]
- Ni-NTA column chromatography and Superdex 75 gel filtration; Coccidioides immitis [Edwards 2011]
- Ni2+-chelating column chromatography and Superdex S75 gel filtration; Streptococcus mutans [Wang 2012]
- ox muscle, calf spleen and liver, partial; Bos taurus [Kiely 1973]
- recombinant enzyme; Spinacia oleracea [Jung 2000]
- recombinant His-tagged RpiA from Escherichia coli strain BL21(DE3) by nickel affinity chromatography. The His-tag is cleaved off and removed, folowed by anion exchange chromatography and gel filtration; Vibrio vulnificus [Kim 2009]
- recombinant MJ1603 from Escherichia coli strain Rosetta (DE3) by anion exchange and hydroxyapatite chromatography, and gel filtration; Methanocaldococcus jannaschii [Strange 2009]
- recombinant RpiB from Escherichia coli strain ER2566 by His affinity chromatography; Acetivibrio thermocellus [Yoon 2009, Jung 2009]
- Superdex 75 gel filtration; Trypanosoma cruzi [Stern 2011]

Application:
- synthesis (RpiB is a potential producer of L-form monosaccharides); Streptococcus pneumoniae [Park 2011]
- synthesis (production of D-allose from D-psicose by enzyme. At pH 7.5 and 50°C, synthesis of 165 g D-allose per l within 6 h); Acetivibrio thermocellus [Park 2007]
- synthesis (production of allose from fructose by a one-pot reaction using Flavonifractor plautii D-allulose 3-epimerase and Clostridium thermocellum ribose 5-phosphate isomerase. Under optimal reaction conditions of pH 7.5, 60°C, 0.1 g/l epimerase, 12 g/l isomerase, and 600 g/l fructose in the presence of 1 mM Co2+, 79 g/l allose can be produced within 2 h, with a conversion yield of 13%); Acetivibrio thermocellus [Lee 2018]

Names used:
- 5-phosphate ketol-isomerase; Saccharomyces cerevisiae [Kondo 2004]
- CTRPI; Acetivibrio thermocellus [Jung 2009]
- CTRpiB; Acetivibrio thermocellus [Yeom 2011]
- D-Ribose 5-phosphate isomerase; Escherichia coli, Mycobacterium tuberculosis [Mariano 2009]
- D-ribose-5-phosphate isomerase; Acetivibrio thermocellus [Yoon 2009, Jung 2009]
- D-ribose-5-phosphate isomerase A; Escherichia coli [Roos 2008]
- D-ribose-5-phosphate isomerase B; Mycobacterium tuberculosis [Roos 2008]
- EcRpiB; Escherichia coli [Mariano 2009]
- LINJ_28_2100; Leishmania infantum [Faria 2016]
- LMJF_28_1970; Leishmania major [Capriles 2015]
- MJ1603; Methanocaldococcus jannaschii [Strange 2009]
- MtRpiB; Mycobacterium tuberculosis [Mariano 2009]
- Phosphoriboisomerase; Synechococcus elongatus PCC 7942 = FACHB-805 [Dani 2005]
- ribose 5-phosphate isomerase A; Vibrio vulnificus [Kim 2009]
- ribose-5-phosphate isomerase; Acetivibrio thermocellus, Trypanosoma cruzi, Streptococcus pneumoniae, Clostridioides difficile, Thermotoga maritima [Yeom 2011, Stern 2011, Park 2011, Yeom 2010b]
- ribose-5-phosphate isomerase B; Mycobacterium tuberculosis, Acetivibrio thermocellus, Coccidioides immitis [Roos 2005, Jung 2011, Edwards 2011]
- ribose-5-phosphate isomerase type B; Thermotoga maritima [Sun 2012]
- RPI; Spinacia oleracea, Thermus thermophilus, Arabidopsis thaliana, Acetivibrio thermocellus, Pseudothermotoga lettingae [Jung 2000, Hamada 2003, Burgos 2004b, Xiong 2009, Jung 2011, Feng 2013, Wang 2013, Lee 2018]
- RPI2 protein; Arabidopsis thaliana [Xiong 2009]
- RpiA; Escherichia coli, Methanocaldococcus jannaschii, Vibrio vulnificus, Homo sapiens [Rangarajan 2002, Roos 2008, Strange 2009, Kim 2009, Heintze 2016, Capriles 2015]
- RpiA (isoform); Streptococcus mutans [Wang 2012]
- RpiB; Mycobacterium tuberculosis, Spinacia oleracea, Acetivibrio thermocellus, Escherichia coli, Trypanosoma cruzi, Streptococcus pneumoniae, Clostridioides difficile, Coccidioides immitis, Thermotoga maritima, Leishmania major, Leishmania infantum [Roos 2005, Burgos 2005, Yoon 2009, Roos 2008, Jung 2009, Mariano 2009, Stern 2011, Park 2011, Yeom 2010a, Edwards 2011, Sun 2012, Yeom 2010b, Capriles 2015, Xu 2004, Faria 2016]
- RpiB (isoform); Streptococcus mutans [Wang 2012]
- SMU1234 (isoform); Streptococcus mutans [Wang 2012]
- SMU2142 (isoform); Streptococcus mutans [Wang 2012]
- Tc00.1047053509199.24; Trypanosoma cruzi [de V. C. Sinatti 2017]
- TM1080; Thermotoga maritima [Xu 2004]
- type B ribose 5-phosphate isomerase; Escherichia coli, Mycobacterium tuberculosis, Trypanosoma cruzi [Mariano 2009, Stern 2011]
- type B ribose-5-phosphate isomerase; Spinacia oleracea, Mycobacterium tuberculosis [Burgos 2005]
- type B Rpi; Escherichia coli, Mycobacterium tuberculosis [Mariano 2009]

References:
[Kiely 1973] Kiely, M.E.; Stuart, A.L.; Wood, T. Partial purification and kinetic properties of ribose-5-phosphate ketol-isomerase and ribulose-5-phosphate 3-epimerase from various sources (1973), Biochim. Biophys. Acta, 293, 534-541.
[Domagk 1973] Domagk, G.F.; Doering, K.M.; Chilla, R. Purification and properties of ribose-phosphate isomerase from Candida utilis (1973), Eur. J. Biochem., 38, 259-264.
[Domagk 1984] Domagk, G.F.; Alexander, W.R.; Doering, K.M. Purification and properties of ribosephosphate isomerase from skeletal muscle (1984), Hoppe-Seyler's Z. Physiol. Chem., 355, 781-786.
[Essenberg 1975] Essenberg, M.K.; Cooper, R.A. Two ribose-5-phosphate isomerases from Escherichia coli K12: partial characterization of the enzymes and consideration of their possible physiological roles (1975), Eur. J. Biochem., 55, 323-332.
[Domagk 1975a] Domagk, G.F.; Alexander, W.R. D-Ribose-5-phosphate isomerase from skeletal muscle (1975), Methods Enzymol., 41A, 424-426.
[Domagk 1975b] Domagk, G.F.; Doering, K.M. D-Ribose-5-phosphate isomerase from Candida utilis (1975), Methods Enzymol., 41B, 427-429.
[Horitsu 1976] Horitsu, H.; Sasaki, I.; Kikuchi, T.; Suzuki, H.; Sumida, M.; Tomoyeda, M. Purification, properties and structure of ribose 5-phosphate ketol isomerase from Candida utilis (1976), Agric. Biol. Chem., 40, 257-264.
[Middaugh 1976] Middaugh, C.R.; MacElroy, R.D. The effect of temperature on ribose-5-phosphate isomerase from mesophile Thiobacillus thioparus, and a thermophile, Bacillus caldolyticus (1976), J. Biochem., 79, 1331-1344.
[Horitsu 1978] Horitsu, H.; Sumida, M.; Banno, Y.; Tomoyeda, M. Three forms of Candida utilis ribose 5-phosphate ketol isomerase (1978), Agric. Biol. Chem., 42, 2195-2201.
[Horitsu 1979] Horitsu, H.; Banno, Y.; Kimura, S.; Shimizu, H.; Tomoyeda, M. Chromatographic purification of ribose 5-phosphate ketol isomerase from Candida utilis on p-mercuribenzoate-6-aminohexyl-Sepharose 4B adsorbent (1979), Agric. Biol. Chem., 43, 663-664.
[MacElroy 1982] MacElroy, R.D.; Middaugh, C.R. Bacterial ribosephosphate isomerase (1982), Methods Enzymol., 89, 571-579.
[Skrukrud 1991b] Skrukrud, C.L.; Gordon, I.M.; Dorwin, S.; Yuan, X.H.; Johansson, G.; Anderson, L.E. Purification and characterization of pea chloroplastic phosphoriboseisomerase (1991), Plant Physiol., 97, 730-735.
[Horitsu 1988] Horitsu, K. Die Isolierung und der Bestandteil des seltenen sauren Proteins im säugetierischen Organ. Teil 3. Die Verfeinerung und die einigen chemischen Eigenschaften der Ribose-5-phosphate-isomerase aus der Schweinemilz (1988), Bull. Tokyo Kasei University, 28, 51-56.
[Jung 2000] Jung, C.H.; Hartman, F.C.; Lu, T.Y.S.; Larimer, F.W. D-Ribose-5-phosphate isomerase from spinach: heterologous overexpression, purification, characterization, and site-directed mutagenesis of the recombinant enzyme (2000), Arch. Biochem. Biophys., 373, 409-417.
[Hamada 2003] Hamada, K.; Ago, H.; Sugahara, M.; Nodake, Y.; Kuramitsu, S.; Miyano, M. Oxyanion hole-stabilized stereospecific isomerization in ribose-5-phosphate isomerase (Rpi) (2003), J. Biol. Chem., 278, 49183-49190.
[Roos 2004] Roos, A.K.; Andersson, C.E.; Bergfors, T.; Jacobsson, M.; Karlen, A.; Unge, T.; Jones, T.A.; Mowbray, S.L. Mycobacterium tuberculosis ribose-5-phosphate isomerase has a known fold, but a novel active site (2004), J. Mol. Biol., 335, 799-809.
[Rangarajan 2002] Rangarajan, E.S.; Sivaraman, J.; Matte, A.; Cygler, M. Crystal structure of D-ribose-5-phosphate isomerase (RpiA) from Escherichia coli (2002), Proteins, 48, 737-740.
[Ishikawa 2002] Ishikawa, K.; Matsui, I.; Payan, F.; Cambillau, C.; Ishida, H.; Kawarabayasi, Y.; Kikuchi, H.; Roussel, A. A hyperthermostable D-ribose-5-phosphate isomerase from Pyrococcus horikoshii characterization and three-dimensional structure (2002), Structure, 10, 877-886.
[Zhang 2003] Zhang, R.; Andersson, C.E.; Savchenko, A.; Skarina, T.; Evdokimova, E.; Beasley, S.; Arrowsmith, C.H.; Edwards, A.M.; Joachimiak, A.; Mowbray, S.L. Structure of Escherichia coli ribose-5-phosphate isomerase: a ubiquitous enzyme of the pentose phosphate pathway and the Calvin cycle (2003), Structure, 11, 31-42.
[Kondo 2004] Kondo, H.; Nakamura, Y.; Dong, Y.X.; Nikawa, J.; Sueda, S. Pyridoxine biosynthesis in yeast: participation of ribose 5-phosphate ketol-isomerase (2004), Biochem. J., 379, 65-70.
[Dani 2005] Dani, D.N.; Sainis, J.K. Isolation and characterization of a thylakoid membrane module showing partial light and dark reactions (2005), Biochim. Biophys. Acta, 1669, 43-52.
[Graille 2005] Graille, M.; Meyer, P.; Leulliot, N.; Sorel, I.; Janin, J.; Van Tilbeurgh, H.; Quevillon-Cheruel, S. Crystal structure of the S. cerevisiae D-ribose-5-phosphate isomerase: comparison with the archaeal and bacterial enzymes (2005), Biochimie, 87, 763-769.
[Roos 2005] Roos, A.K.; Burgos, E.; Ericsson, D.J.; Salmon, L.; Mowbray, S.L. Competitive inhibitors of Mycobacterium tuberculosis ribose-5-phosphate isomerase B reveal new information about the reaction mechanism (2005), J. Biol. Chem., 280, 6416-6422.
[Burgos 2004b] Burgos, E.; Salmon, L. Synthesis and evaluation of new 4-phospho-D-erythronic acid derivatives as competitive inhibitors of spinach ribose-5-phosphate isomerase (2004), Tetrahedron Lett., 45, 753-756.
[Burgos 2005] Burgos, E.; Roos, A.K.; Mowbray, S.L.; Salmon, L. Synthesis of 5-deoxy-5-phospho-D-ribonohydroxamic acid: a new competitive and selective inhibitor of type B ribose-5-phosphate isomerase from Mycobacterium tuberculosis (2005), Tetrahedron Lett., 46, 3691-3694.
[Holmes 2006] Holmes, M.A.; Buckner, F.S.; Van Voorhis, W.C.; Verlinde, C.L.; Mehlin, C.; Boni, E.; DeTitta, G.; Luft, J.; Lauricella, A.; Anderson, L.; Kalyuzhniy, O.; Zucker, F.; Schoenfeld, L.W.; Earnest, T.N.; Hol, W.G.; Merritt, E.A. Structure of ribose 5-phosphate isomerase from Plasmodium falciparum (2006), Acta Crystallogr. Sect. F, F62, 427-431.
[Stern 2007] Stern, A.L.; Burgos, E.; Salmon, L.; Cazzulo, J.J. Ribose 5-phosphate isomerase type B from Trypanosoma cruzi: kinetic properties and site-directed mutagenesis reveal information about the reaction mechanism (2007), Biochem. J., 401, 279-285.
[Park 2007] Park, C.S.; Yeom, S.J.; Kim, H.J.; Lee, S.H.; Lee, J.K.; Kim, S.W.; Oh, D.K. Characterization of ribose-5-phosphate isomerase of Clostridium thermocellum producing D-allose from D-psicose (2007), Biotechnol. Lett., 29, 1387-1391.
[Yoon 2009] Yoon, R.Y.; Yeom, S.J.; Kim, H.J.; Oh, D.K. Novel substrates of a ribose-5-phosphate isomerase from Clostridium thermocellum (2009), J. Biotechnol., 139, 26-32.
[Roos 2008] Roos, A.K.; Mariano, S.; Kowalinski, E.; Salmon, L.; Mowbray, S.L. D-ribose-5-phosphate isomerase B from Escherichia coli is also a functional D-allose-6-phosphate isomerase, while the Mycobacterium tuberculosis enzyme is not (2008), J. Mol. Biol., 382, 667-679.
[Jung 2009] Jung, J.; Yeom, S.J.; Kim, J.; Kim, J.K.; Natarajan, S.; Ahn, Y.J.; Lim, S.B.; Oh, D.K.; Kang, L.W. Overexpression, crystallization and preliminary X-ray crystallographic analysis of D-ribose-5-phosphate isomerase from Clostridium thermocellum (2009), Acta Crystallogr. Sect. F, 65, 1141-1144.
[Strange 2009] Strange, R.W.; Antonyuk, S.V.; Ellis, M.J.; Bessho, Y.; Kuramitsu, S.; Yokoyama, S.; Hasnain, S.S. The structure of an archaeal ribose-5-phosphate isomerase from Methanocaldococcus jannaschii (MJ1603) (2009), Acta Crystallogr. Sect. F, 65, 1214-1217.
[Mariano 2009] Mariano, S.; Roos, A.K.; Mowbray, S.L.; Salmon, L. Competitive inhibitors of type B ribose 5-phosphate isomerases: design, synthesis and kinetic evaluation of new D-allose and D-allulose 6-phosphate derivatives (2009), Carbohydr. Res., 344, 869-880.
[Kim 2009] Kim, T.G.; Kwon, T.H.; Min, K.; Dong, M.S.; Park, Y.I.; Ban, C. Crystal structures of substrate and inhibitor complexes of ribose 5-phosphate isomerase A from Vibrio vulnificus YJ016 (2009), Mol. Cells, 27, 99-103.
[Xiong 2009] Xiong, Y.; DeFraia, C.; Williams, D.; Zhang, X.; Mou, Z. Deficiency in a cytosolic ribose-5-phosphate isomerase causes chloroplast dysfunction, late flowering and premature cell death in Arabidopsis (2009), Physiol. Plant., 137, 249-263.
[Yeom 2011] Yeom, S.J.; Seo, E.S.; Kim, Y.S.; Oh, D.K. Increased D-allose production by the R132E mutant of ribose-5-phosphate isomerase from Clostridium thermocellum (2011), Appl. Microbiol. Biotechnol., 89, 1859-1866.
[Jung 2011] Jung, J.; Kim, J.K.; Yeom, S.J.; Ahn, Y.J.; Oh, D.K.; Kang, L.W. Crystal structure of Clostridium thermocellum ribose-5-phosphate isomerase B reveals properties critical for fast enzyme kinetics (2011), Appl. Microbiol. Biotechnol., 90, 517-527.
[Stern 2011] Stern, A.L.; Naworyta, A.; Cazzulo, J.J.; Mowbray, S.L. Structures of type B ribose 5-phosphate isomerase from Trypanosoma cruzi shed light on the determinants of sugar specificity in the structural family (2011), FEBS J., 278, 793-808.
[Park 2011] Park, C.; Yeom, S.; Lim, Y.; Kim, Y.; Oh, D. Substrate specificity of a recombinant ribose-5-phosphate isomerase from Streptococcus pneumoniae and its application in the production of l-lyxose and l-tagatose (2011), World J. Microbiol. Biotechnol., 27, 743-750.
[Wang 2012] Wang, C.; Fan, X.; Cao, X.; Liu, X.; Li, L.; Su, X. Preliminary crystallographic analysis of two hypothetical ribose-5-phosphate isomerases from Streptococcus mutans (2012), Acta Crystallogr. Sect. F, 68, 565-568.
[Yeom 2010a] Yeom, S.; Kim, B.; Park, C.; Oh, D. Substrate specificity of ribose-5-phosphate isomerases from Clostridium difficile and Thermotoga maritima (2010), Biotechnol. Lett., 32, 829-835.
[Feng 2013] Feng, Z.; Mu, W.; Jiang, B. Characterization of ribose-5-phosphate isomerase converting D-psicose to D-allose from Thermotoga lettingae TMO (2013), Biotechnol. Lett., 35, 719-724.
[Edwards 2011] Edwards, T.E.; Abramov, A.B.; Smith, E.R.; Baydo, R.O.; Leonard, J.T.; Leibly, D.J.; Thompkins, K.B.; Clifton, M.C.; Gardberg, A.S.; Staker, B.L.; Van Voorhis, W.C.; Myler, P.J.; Stewart, L.J. Structural characterization of a ribose-5-phosphate isomerase B from the pathogenic fungus Coccidioides immitis (2011), BMC Struct. Biol., 11, 39.
[Wang 2013] Wang, J.; Yang, W. Concerted proton transfer mechanism of Clostridium thermocellum ribose-5-phosphate isomerase (2013), J. Phys. Chem. B, 117, 9354-9361.
[Sun 2012] Sun, F.; Zhang, X.Z.; Myung, S.; Zhang, Y.H. Thermophilic Thermotoga maritima ribose-5-phosphate isomerase RpiB: optimized heat treatment purification and basic characterization (2012), Protein Expr. Purif., 82, 302-307.
[Yeom 2010b] Yeom, S.; Kim, B.; Park, C.; Oh, D. Substrate specificity of ribose-5-phosphate isomerases from Clostridium difficile and Thermotoga maritima (2010), Biotechnol. Lett., 32, 829-835 .
[Heintze 2016] Heintze, J.; Costa, J.R.; Weber, M.; Ketteler, R. Ribose 5-phosphate isomerase inhibits LC3 processing and basal autophagy (2016), Cell. Signal., 28, 1380-1388 .
[Lee 2018] Lee, T.; Shin, K.; Oh, D. Biotransformation of fructose to allose by a one-pot reaction using Flavonifractor plautii D-allulose 3-epimerase and Clostridium thermocellum ribose 5-phosphate isomerase (2018), J. Microbiol. Biotechnol., 28, 418-424 .
[Capriles 2015] Capriles, P.V.; Baptista, L.P.; Guedes, I.A.; Guimaraes, A.C.; Custodio, F.L.; Alves-Ferreira, M.; Dardenne, L.E. Structural modeling and docking studies of ribose 5-phosphate isomerase from Leishmania major and Homo sapiens a comparative analysis for Leishmaniasis treatment (2015), J. Mol. Graph. Model., 55, 134-147 .
[de V. C. Sinatti 2017] de V. C. Sinatti, V.; R. Baptista, L.; Alves-Ferreira, M.; Dardenne, L.; HermÃxadnio Martins da Silva, J.; Guimarães, A. In silico identification of inhibitors of ribose 5-phosphate isomerase from Trypanosoma cruzi using ligand and structure based approaches (2017), J. Mol. Graph. Model., 77, 168-180 .
[Kaur 2016] Kaur, P.; Tripathi, N.; Desale, J.; Neelagiri, S.; Yadav, S.; Bharatam, P.; Singh, S. Mutational and structural analysis of conserved residues in ribose-5-phosphate isomerase B from Leishmania donovani Role in substrate recognition and conformational stability (2016), PLoS ONE, 11, e0150764 .
[Xu 2004] Xu, Q.; Schwarzenbacher, R.; McMullan, D.; Von Delft, F.; Brinen, L.; Canaves, J.; Dai, X.; Deacon, A.; Elsliger, M.; Eshagi, S.; Floyd, R.; Godzik, A.; Grittini, C.; Grzechnik, S.; Jaroszewski, L.; Karlak, C.; Klock, H.; Koesema, E.; Kovarik, J.; Kreusch, A.; Kuhn, P.; Lesley, S.A.; Levin, I.; McPhillips, T.M.; Miller, M.D.; Morse, A.; Moy, K.; Ouyang, J.; Page, R.; Quijano, K.; Robb, A.; Spraggon, G.; Stevens, R.C.; van den Bedem, H.; Velasquez, J.; Vincent, J.; Wang, X.; West, B.; Wolf, G.; Hodgson, K.O.; Wooley, J.; Wilson, I.A. Crystal structure of a ribose-5-phosphate isomerase RpiB (TM1080) from Thermotoga maritima at 1.90 A resolution (2004), Proteins, 56, 171-175 .
[Faria 2016] Faria, J.; Loureiro, I.; Santarem, N.; Cecilio, P.; Macedo-Ribeiro, S.; Tavares, J.; Cordeiro-da-Silva, A. Disclosing the essentiality of ribose-5-phosphate isomerase B in trypanosomatids (2016), Sci. Rep., 6, 26937 .